Pathway figure: Metallothionein 2A (MT2A) controls cell proliferation and liver metastasis by controlling the MST1/LATS2/YAP1 signaling pathway in colorectal cancer
Paper: Metallothionein 2A (MT2A) controls cell proliferation and liver metastasis by controlling the MST1/LATS2/YAP1 signaling pathway in colorectal cancer. Xi Liu, et al. Cancer Cell Int. 2022;22:205. PMC9158144, F7
Automatic matches of the figure's words to Homo sapiens gene names (unchecked): MT2A, MST1, LATS2

Caption: Schematic of MT2A overexpression mediated inhibition of cell growth and liver metastasis in CRC cells. Normally, Hippo pathway is inactive, YAP is unphosphorylated and localized in the nucleus to bind with TEAD and activation of gene transcription, but when MT2A overexpressed, MST1 phosphorylates LATS2, and then phosphorylates YAP1. Phosphorylated YAP1 is exported from nucleus and inhibits gene transcription
